Substance interaction with the lung resident cell membrane components leads to Increased, DNA damage and mutation
Key event relationship 2663, AOP-Wiki
Upstream event: Substance interaction with the lung resident cell membrane components
Downstream event: Increased, DNA damage and mutation

Part of:
- Interaction with lung resident cell membrane components leads to lung cancer (AOP 451)